A biochemical reaction

[Equation]
L-Galactonate <=> 2-Dehydro-3-deoxy-L-galactonate + H2O

[Compounds]
- H2O (C00001, H2O)
- L-Galactonate (C15930, C6H12O7)
- 2-Dehydro-3-deoxy-L-galactonate (C20680, C6H10O6)

[Substrate-product pairs]
- L-Galactonate / 2-Dehydro-3-deoxy-L-galactonate (RC00543)

[Pathways]
- Pentose and glucuronate interconversions (map00040)
- Metabolic pathways (map01100)
- Microbial metabolism in diverse environments (map01120)

[Modules]
- Galacturonate degradation, fungi, galacturonate => glycerol (M00630)

The reaction described above: L-galactonate hydro-lyase (2-dehydro-3-deoxy-L-galactonate-forming)
KEGG reaction R10532

[Enzymes]
- L-galactonate dehydratase (EC 4.2.1.146)

[Orthologs]
- L-galactonate dehydratase (GAAB, LGD1, K18102)

[Cross-references]
- RHEA: 38106
